Relations of Homo sapiens MIR548AP in Comparative Toxicogenomics Database, through Pathway Commons

MIR548AP is affected by sodium arsenite [PMID 34032870].